1,2-di-(9Z-octadecenoyl)-sn-glycerol + dodecanoyl-CoA = 1,2-di-(9Z)-octadecenoyl-3-dodecanoyl-sn-glycerol + CoA
Rhea reaction RHEA:41055

Left side:
- 1,2-di-(9Z-octadecenoyl)-sn-glycerol [1,2-dioleoyl-sn-glycerol]: CHEBI:52333; formula C39H72O5, charge 0; SMILES CCCCCCCC/C=C\CCCCCCCC(=O)OC[C@H](CO)OC(=O)CCCCCCC/C=C\CCCCCCCC
- dodecanoyl-CoA [lauroyl-CoA(4−)]: CHEBI:57375; formula C33H54N7O17P3S, charge -4; SMILES CCCCCCCCCCCC(=O)SCCNC(=O)CCNC(=O)[C@H](O)C(C)(C)COP(=O)([O-])OP(=O)([O-])OC[C@H]1O[C@@H](n2cnc3c(N)ncnc32)[C@H](O)[C@@H]1OP(=O)([O-])[O-]
Right side:
- 1,2-di-(9Z)-octadecenoyl-3-dodecanoyl-sn-glycerol [1,2-dioleoyl-3-lauroyl-sn-glycerol]: CHEBI:77685; formula C51H94O6, charge 0; SMILES CCCCCCCC/C=C\CCCCCCCC(=O)OC[C@H](COC(=O)CCCCCCCCCCC)OC(=O)CCCCCCC/C=C\CCCCCCCC
- CoA [coenzyme A(4−)]: CHEBI:57287; formula C21H32N7O16P3S, charge -4; SMILES CC(C)(COP(=O)([O-])OP(=O)([O-])OC[C@H]1O[C@@H](n2cnc3c(N)ncnc32)[C@H](O)[C@@H]1OP(=O)([O-])[O-])[C@@H](O)C(=O)NCCC(=O)NCCS
Reaction SMILES (left to right): CCCCCCCC/C=C\CCCCCCCC(=O)OC[C@H](CO)OC(=O)CCCCCCC/C=C\CCCCCCCC.CCCCCCCCCCCC(=O)SCCNC(=O)CCNC(=O)[C@H](O)C(C)(C)COP(=O)([O-])OP(=O)([O-])OC[C@H]1O[C@@H](N2C=NC3=C2N=CN=C3N)[C@H](O)[C@@H]1OP(=O)([O-])[O-]>>CCCCCCCC/C=C\CCCCCCCC(=O)OC[C@H](COC(=O)CCCCCCCCCCC)OC(=O)CCCCCCC/C=C\CCCCCCCC.CC(C)(COP(=O)([O-])OP(=O)([O-])OC[C@H]1O[C@@H](N2C=NC3=C2N=CN=C3N)[C@H](O)[C@@H]1OP(=O)([O-])[O-])[C@@H](O)C(=O)NCCC(=O)NCCS
Status: approved, chemically balanced.

Literature: PMID:3422635
